Cellulose degradation in Streptomyces ambofaciens (strain ATCC 23877 / 3486 / DSM 40053 / JCM 4204 / NBRC 12836 / NRRL B-2516)

Class: Glycan metabolism

Member: Lytic cellulose monooxygenase, gene SAM23877_1271, UniProt A3KKC4, EC 1.14.99.54
  [(1->4)-beta-D-glucosyl]n+m + reduced acceptor + O2 = [(1->4)-beta-D-glucosyl]m-1-(1->4)-D-glucono-1,5-lactone + [(1->4)-beta-D-glucosyl]n + acceptor + H2O. PMID:28366436
  Cofactors: Cu(2+)
  Location: Secreted
  Function: Involved in the degradation of lignocellulosic biomass. Catalyzes the oxidative cleavage of glycosidic bonds in cellulosic substrates via a copper-dependent mechanism. Degrades phosphoric acid swollen cellulose (PASC) to oxidized cellooligosaccharides with degrees of polymerization of 4-8. Also shows activity on agricultural fiber paper pulps such as flax pulp. Is not active on chitin.
  Evidence for the pathway: experimental (PMID:28366436)
